Curated chemical-gene interactions, Comparative Toxicogenomics Database
Organism: Bos taurus

Effects on cell and tissue processes:
- the compound affects positive regulation of male gonad development, in Genitalia, Male (PMID 24897786)

Compound: Molybdenum (MeSH D008982)
